testosterone + 2 reduced [adrenodoxin] + O2 + 2 H(+) = 11beta,17beta-dihydroxyandrost-4-ene-3-one + 2 oxidized [adrenodoxin] + H2O
Rhea reaction RHEA:86455

Left side:
- testosterone: CHEBI:17347; formula C19H28O2, charge 0; SMILES C[C@]12CC[C@H]3[C@@H](CCC4=CC(=O)CC[C@@]43C)[C@@H]1CC[C@@H]2O
- O2 [dioxygen]: CHEBI:15379; formula O2, charge 0; SMILES O=O
- 2 x reduced [adrenodoxin]: GENERIC:9998; reactive part [2Fe-2S](1+) (CHEBI:33738)
- 2 x H(+) [hydron]: CHEBI:15378; formula H, charge 1; SMILES [H+]
Right side:
- 11beta,17beta-dihydroxyandrost-4-ene-3-one [11β-hydroxytestosterone]: CHEBI:81481; formula C19H28O3, charge 0; SMILES C[C@]12C[C@H](O)[C@H]3[C@@H](CCC4=CC(=O)CC[C@@]43C)[C@@H]1CC[C@@H]2O
- H2O [water]: CHEBI:15377; formula H2O, charge 0; SMILES O
- 2 x oxidized [adrenodoxin]: GENERIC:9999; reactive part [2Fe-2S](2+) (CHEBI:33737)
Reaction SMILES (left to right): [H][C@@]12CCC3=CC(=O)CC[C@]3(C)[C@@]1([H])CC[C@]1(C)[C@@H](O)CC[C@@]21[H].S1[Fe]S[Fe+]1.S1[Fe]S[Fe+]1.O=O.[H+].[H+]>>[H][C@@]12CCC3=CC(=O)CC[C@]3(C)[C@@]1([H])[C@@H](O)C[C@]1(C)[C@@H](O)CC[C@@]21[H].S1[Fe+]S[Fe+]1.S1[Fe+]S[Fe+]1.[H]O[H]
Status: approved, chemically balanced.
Cross-references: MetaCyc RXN-21981
Specific form of: a steroid + 2 reduced [adrenodoxin] + O2 + 2 H(+) = an 11beta-hydroxysteroid + 2 oxidized [adrenodoxin] + H2O (RHEA:15629)

Enzymes curated in Swiss-Prot (9 proteins, 6 organisms):
- Homo sapiens (Human): CYP11B1, Cytochrome P450 11B1, mitochondrial (P15538; physiological direction left-to-right; experimental; PMID:23685396, PMID:29277707); CYP11B2, Cytochrome P450 11B2, mitochondrial (P19099; physiological direction left-to-right; experimental; PMID:23685396)
- Cavia porcellus (Guinea pig): CYP11B1, Cytochrome P450 11B1, mitochondrial (Q64408; physiological direction left-to-right; by similarity)
- Mesocricetus auratus (Golden hamster): CYP11B1, Cytochrome P450 11B1, mitochondrial (P97720; physiological direction left-to-right; by similarity); CYP11B2, Cytochrome P450 11B2, mitochondrial (Q64658; physiological direction left-to-right; by similarity)
- Mus musculus (Mouse): Cyp11b2, Cytochrome P450 11B2, mitochondrial (P15539; physiological direction left-to-right; by similarity)
- Papio hamadryas ursinus (Chacma baboon): CYP11B1, Cytochrome P450 11B1, mitochondrial (Q29527; physiological direction left-to-right; by similarity)
- Rattus norvegicus (Rat): Cyp11b1, Cytochrome P450 11B1, mitochondrial (P15393; physiological direction left-to-right; by similarity); Cyp11b2, Cytochrome P450 11B2, mitochondrial (P30099; physiological direction left-to-right; by similarity)

Literature: PMID:23685396, PMID:29277707
